Organism: Bacillus clausii KSM-K16
Source: RegPrecise 3
Regulator type: Transcription factor
Regulation mode: activator
Size: 4 genes in 1 operons
Method: comparative genomics reconstruction; positions are relative to the first gene's start codon

Regulated operons:
Operon feuA-feuB-feuC-besA
  Site: TCCATGT-(15)-TCCATGT at -111 (score 7.8)
  feuA (ABC3487): Ferric?bacillibactin ABC transporter substrate-binding protein
  feuB (ABC3486): Ferric?bacillibactin ABC transporter permease
  feuC (ABC3485): Ferric?bacillibactin ABC transporter permease
  besA (ABC3484): Ferri-bacillibactin esterase

Regulon: Btr regulon
Biological process: Iron homeostasis
Effector: Bacillibactin; Fe-Bacillibactin
Regulator family: AraC
Regulator locus tag: ABC3488
Regulog: Btr - Bacillales
